AP5S1
Organism: Homo sapiens
Identifier: Q9NUS5
Protein name: AP-5 complex subunit sigma-1

Regulation collected from pathway and interaction resources:
1. AR (Androgen receptor) regulates transcription of AP5S1 [HTRIdb; PMID 20610535]
2. FOXP3 (Forkhead box protein P3) regulates transcription of AP5S1 [HTRIdb; PMID 20554955]

Intercellular roles and location: intracellular, transmembrane